RIMS4: innate immunity interactions
Curated in InnateDB. Organism: Homo sapiens.

- Phosphorylation of RIMS4 by SRPK1 (phosphorylation reaction; SRPK1 as enzyme, RIMS4 as enzyme target). protein kinase assay, PMID 23602568